MNXR172682: reaction in the MetaNetX namespace

Reaction: Human serum albumin (MNXM1100048) + D-tryptophan (MNXM1373) = HSA-Tryptophan-Complex (MNXM1100085)
Not balanced or not checked.
Compounds:
- Human serum albumin (MNXM1100048; sabiorkM:30675)
- D-tryptophan (MNXM1373; chebi:57719), C11H12N2O2, charge 0, SMILES [NH3+][C@H](CC1=CNC2=C1C=CC=C2)C(=O)[O-]
- HSA-Tryptophan-Complex (MNXM1100085; sabiorkM:30816)

The same reaction in each source database:
- SABIO-RK 14873: D-Tryptophan + Human serum albumin = HSA-Tryptophan-Complex
